Automatic matches of the figure's words to Homo sapiens gene names (unchecked): HGF, PAK4, RHOA

Caption: PAK4 regulates adhesion and migration via multiple signalling pathways. RhoA is locally regulated during HGF-induced DU145 cell scattering with both activating (red lines) and inactivating (black lines) pathways. RhoA activation downstream of HGF might be the result of a direct or indirect interaction with the Met receptor (broken line), and is likely to be required for junctional disruption and cell contractility during migration. PAK4 mediates an inactivation pathway via GEF-H1. HGF-activated PAK4 phosphorylates GEF-H1 on serine 885; this phosphorylation inhibits exchange activity towards RhoA at localised areas within the cell. In parallel, active PAK4 phosphorylates paxillin on serine 272. Reduced levels of RhoA at the cell periphery and increased phosphorylation of paxillin at serine 272 drive the dissolution of actin stress fibres and focal adhesions required for HGF-induced cell scattering.
Paper: PAK4: a pluripotent kinase that regulates prostate cancer cell adhesion. Claire M. Wells, et al. J Cell Sci. 2010 May 15;123(10):1663-1673. PMC2864712, F10
Pathway figure: PAK4 regulates adhesion and migration via multiple signalling pathways
